# TRKB (neurotrophic tyrosine kinase, receptor, type 2)

Organism: Mus musculus
Source: Phospho.ELM

Substrates and sites (3):
- Ntrk2 (neurotrophic tyrosine kinase, receptor, type 2): Y515 TKIPVIENPQYFGITNSQLKP; Y701 IGDFGMSRDVYSTDYYRVGGH; Y705 GMSRDVYSTDYYRVGGHTMLP; Y706 MSRDVYSTDYYRVGGHTMLPI; Y816 LQNLAKASPVYLDILG; PMID 9582017, 10533983, 8106527, 7982951
- Q60610: Y829 FYIPQPEEDIYELLYKEIEIC; PMID 16801538
- Frs3 (fibroblast growth factor receptor substrate 3): Y417 QGPEPPRQLNYIQVELKGWGT; Y455 TPHPVRSSDSYAVIDLKKTAA; PMID 11432792
